DUSP2 (Homo sapiens): relations recorded in Comparative Toxicogenomics Database
Gene-to-gene relations here were derived automatically, often by joining two papers through a shared chemical. They need not mean that one gene acts on the other.

DUSP2 has its expression controlled by BMP6; ESR2 [PMID 19059307]; NOG [PMID 27188386].
DUSP2 is affected by (-)-demecolcine [PMID 23649840]; 17beta-estradiol [PMID 23019147, 36828454]; 2,3,7,8-tetrachlorodibenzodioxine [PMID 14761676]; 3,3',5-triiodo-L-thyronine [PMID 14761676]; Arsenic Trioxide [PMID 20458559]; Copper [PMID 24690739]; Glyphosate [PMID 25636363, 31295307]; Licochalcone B [PMID 33647349]; N-Nitrosopyrrolidine [PMID 32234424]; S-(1,2-dichlorovinyl)-L-cysteine [PMID 35811015]; Silver [PMID 26014281]; Vincristine [PMID 23649840]; Zinc deficiency [PMID 18593933]; acrolein [PMID 32699268]; aflatoxin B1 [PMID 22100608, 25378103, 32234424]; all-trans-retinoic acid [PMID 20488242, 23724009]; alpha-pinene [PMID 32699268]; aristolochic acid A [PMID 33212167]; benzo[a]pyrene [PMID 20064835, 21569818, 27901495, 32234424]; copper(II) sulfate [PMID 19549813]; crocidolite asbestos [PMID 17331233]; dieldrin [PMID 31068361]; dipotassium bis[mu-tartrato(4-)]diantimonate(2-) trihydrate [PMID 28713220]; disulfiram [PMID 24690739]; dorsomorphin [PMID 27188386].
DUSP2 is affected by formaldehyde [PMID 17938736, 28937961]; genistein [PMID 23019147]; hydrogen chloride [PMID 15046208]; hydrogen peroxide [PMID 20044591]; irinotecan [PMID 15956246]; lipopolysaccharide [PMID 25890327, 35811015]; melphalan [PMID 22363485]; menadione [PMID 20044591]; mercury dibromide [PMID 27188386]; methotrexate [PMID 17400583]; methylisothiazolinone [PMID 31629900]; ozone [PMID 32699268]; phorbol 13-acetate 12-myristate [PMID 31068361]; potassium chromate [PMID 22714537]; raloxifene hydrochloride [PMID 16497877, 19059307]; rigosertib [PMID 22351695]; silicon dioxide [PMID 25895662]; sodium arsenite [PMID 23566955, 28713220, 34032870]; sodium dodecyl sulfate [PMID 31734321]; tamoxifen [PMID 19059307]; tebuconazole [PMID 30458266]; valproic acid [PMID 28853863, 29154799, 29201983]; volatile organic compound [PMID 32699268]; zearalenone [PMID 36828454].